Caption: Schematic model indicating the pleiotropic role played by βC1 inside the cell affecting the chloroplast structure and function. Localization of the viral protein in the chloroplast leads to ultrastructural damage of the organelle (1). The expression of chloroplast-encoded proteins is hampered, indicating the effect of βC1 on the chloroplast translational machinery localized on the thylakoid membrane (2). Nucleus–chloroplast cross-talk is likely to be affected too as indicated (3). Biosynthesis of the chlorophyll molecule, a thylakoid membrane-bound pathway, was also curtailed (4). Exhaustive interaction of βC1 with the chloroplast led to severe photosynthetic inhibition (5), suppressed defence response (6), and subsequent symptom development. (This figure is available in colour at JXB online.)
Paper: A geminivirus betasatellite damages the structural and functional integrity of chloroplasts leading to symptom formation and inhibition of photosynthesis. Dhriti Bhattacharyya, et al. J Exp Bot. 2015 Sep;66(19):5881-5895. PMC4566980, F12
Pathway figure: Schematic model indicating the pleiotropic role played by BC1 inside the cell affecting the chloroplast structure and function
